Reaction: H+ + NADPH + O2 + (S)-1-Hydroxy-N-methylcanadine <-> H2O + NADP+ + (13S,14R)-1,13-Dihydroxy-N-methylcanadine (SABIO-RK)

Papaver somniferum: (S)-1-hydroxy-N-methylcanadine 13-hydroxylase (EC 1.14.14.163), CYP82X2 (I3PLR0). Source: Acetylation serves as a protective group in noscapine biosynthesis in opium poppy (PMID 25485687).
  O2 + (S)-1-Hydroxy-N-methylcanadine + NADPH + H+ => NADP+ + (13S,14R)-1,13-Dihydroxy-N-methylcanadine + H2O; tissue stem
Papaver somniferum: (S)-1-hydroxy-N-methylcanadine 13-hydroxylase (EC 1.14.14.163), CYP82X1 (I3V6B7). Source: Acetylation serves as a protective group in noscapine biosynthesis in opium poppy (PMID 25485687).
  NADPH + H+ + O2 + (S)-1-Hydroxy-N-methylcanadine => NADP+ + (13S,14R)-1,13-Dihydroxy-N-methylcanadine + H2O; tissue stem